MNXR161568: Phospholipid: diacylglycerol acyltransferase (18:2(9Z,12Z)/16:0/16:1(9Z))

Reaction: 1,2-Diacyl-sn-glycerol(18:2(9Z,12Z)/16:0) (MNXM1091552) + Phosphatidylcholine(18:1(9Z)/16:1(9Z)) (MNXM1093764) = 1-18:1(9Z)-2-lysophosphatidylcholine (MNXM1091652) + Triacylglycerol (18:2(9Z,12Z)/16:0/16:1(9Z)) (MNXM1094222)
Not balanced or not checked.

The same reaction in each source database:
- BiGG PLDAGAT_LNA_PALM_HDE_PC_5_c (Phospholipid: diacylglycerol acyltransferase (18:2(9Z,12Z)/16:0/16:1(9Z))): 1-18:1(9Z)-2-lysophosphatidylcholine + Triacylglycerol (18:2(9Z,12Z)/16:0/16:1(9Z)) = Phosphatidylcholine(18:1(9Z)/16:1(9Z)) + 1,2-Diacyl-sn-glycerol(18:2(9Z,12Z)/16:0)
